Pathway: L-leucine biosynthesis
Organism: Pelotomaculum thermopropionicum (strain DSM 13744 / JCM 10971 / SI)

Class: Amino-acid biosynthesis

Sub-pathway: L-leucine from 3-methyl-2-oxobutanoate
Step 1 of 4: 2-isopropylmalate synthase, gene leuA (PTH_0531), UniProt A5D4W0, EC 2.3.3.13
  3-methyl-2-oxobutanoate + acetyl-CoA + H2O = (2S)-2-isopropylmalate + CoA + H(+) [RHEA:21524]
  Cofactors: Mn(2+)
  Location: Cytoplasm
  Function: Catalyzes the condensation of the acetyl group of acetyl-CoA with 3-methyl-2-oxobutanoate (2-ketoisovalerate) to form 3-carboxy-3-hydroxy-4-methylpentanoate (2-isopropylmalate).
  Evidence for the pathway: by sequence model
